MNXR198744: dibenzothiophene,FMNH2:oxygen oxidoreductase

Reaction: 2 FMNH2 + dibenzothiophene + 4 H(+) + 2 O2 = dibenzothiophene 5,5-dioxide + 2 FMN + 2 H2O
Mass and charge balanced.
Compounds:
- FMNH2 (MNXM1107623; chebi:57618), C17H21N4O9P, charge -2, SMILES CC1=C(C)C=C2C(=C1)NC1=C(NC(=O)NC1=O)N2C[C@H](O)[C@H](O)[C@H](O)COP(=O)([O-])[O-]
- dibenzothiophene (MNXM17270; chebi:23681), C12H8S, charge 0, SMILES C1=CC=C2C(=C1)SC1=C2C=CC=C1
- H(+) (MNXM1; mnx:PROTON), H, charge 1, SMILES [H+]
- O2 (MNXM735438; chebi:15379), O2, charge 0, SMILES O=O
- dibenzothiophene 5,5-dioxide (MNXM11362; chebi:90356), C12H8O2S, charge 0, SMILES O=S1(=O)C2=CC=CC=C2C2=CC=CC=C21
- FMN (MNXM1364147; chebi:17621), C17H21N4O9P, charge 0, SMILES CC1=C(C)C=C2C(=C1)N=C1C(=O)NC(=O)N=C1N2C[C@H](O)[C@H](O)[C@H](O)COP(=O)(O)O
- H2O (WATER; mnx:WATER), H2O, charge 0, SMILES [H]O[H]
EC numbers: 1.14.14.21 (dibenzothiophene monooxygenase)

The same reaction in each source database:
- KEGG R11163 (dibenzothiophene,FMNH2:oxygen oxidoreductase): Dibenzothiophene + 2 Reduced FMN + 2 Oxygen <=> Dibenzothiophene-5,5-dioxide + 2 FMN + 2 H2O
- ModelSEED rxn46929: 2 O2 + 2 FMNH2 + Dibenzothiophene = 2 H2O + 2 FMN + DBTO2
